Terpenoid biosynthesis in Penicillium brasilianum (part 1 of 2)

Class: Secondary metabolite biosynthesis

Member: Sesterbrasiliatriene synthase PbSS, gene PbSS, UniProt A0A2Z6AQX7, EC 4.2.3.-, 2.5.1.29, 2.5.1.81
  isopentenyl diphosphate + (2E,6E)-farnesyl diphosphate => (2E,6E,10E)-geranylgeranyl diphosphate + diphosphate [RHEA:17653] PMID:28671289
  isopentenyl diphosphate + (2E,6E,10E)-geranylgeranyl diphosphate => (2E,6E,10E,14E)-geranylfarnesyl diphosphate + diphosphate [RHEA:25694] PMID:28671289
  Cofactors: Mg(2+)
  Function: Bifunctional sesterterpene synthase that possesses both prenyl transferase and terpene cyclase activity, converting isopentenyl diphosphate and dimethylallyl diphosphate into geranylfarnesyl diphosphate (GFPP) and further converting GFPP into sesterbrasiliatriene.
  Evidence for the pathway: experimental (PMID:28671289)
Member: Non-reducing polyketide synthase ausA, gene ausA, UniProt A0A0F7U103, EC 2.3.1.-
  3 malonyl-CoA + acetyl-CoA + 2 S-adenosyl-L-methionine => 3,5-dimethylorsellinate + 2 S-adenosyl-L-homocysteine + 3 CO2 + 4 CoA [RHEA:49628]
  Evidence for the pathway: curator inference (PMID:29076725)
Member: FAD-binding monooxygenase ausB, gene ausB, UniProt A0A0F7TXA8, EC 1.14.13.-
  protoaustinoid A + AH2 + O2 => berkeleyone A + A + H2O [RHEA:65140]
  Cofactors: FAD
  Evidence for the pathway: curator inference (PMID:29076725)
Member: FAD-binding monooxygenase ausC, gene ausC, UniProt A0A0F7TXA5, EC 1.14.13.-
  preaustinoid A + AH2 + O2 => preaustinoid A1 + A + H2O [RHEA:65168]
  Cofactors: FAD
  Evidence for the pathway: curator inference (PMID:29076725)
Member: Methyltransferase ausD, gene ausD, UniProt A0A0F7U1Z8, EC 2.1.3.-
  Function: Methyltransferase; part of the gene cluster A that mediates the biosynthesis of the fungal meroterpenoid acetoxydehydroaustin (PubMed:29076725). The first step of the pathway is the synthesis of 3,5-dimethylorsellinic acid by the polyketide synthase ausA (By similarity). 3,5-dimethylorsellinic acid is then prenylated by the polyprenyl transferase ausN (By similarity). Further epoxidation by the FAD-dependent monooxygenase ausM and cyclization by the probable terpene cyclase ausL lead to the formation of protoaustinoid A (By similarity). Protoaustinoid A is then oxidized to spiro-lactone preaustinoid A3 by the combined action of the FAD-binding monooxygenases ausB and ausC, and the dioxygenase ausE (By similarity). Acid-catalyzed keto-rearrangement and ring contraction of the tetraketide portion of preaustinoid A3 by ausJ lead to the formation of preaustinoid A4 (By similarity). The aldo-keto reductase ausK, with the help of ausH, is involved in the next step by transforming preaustinoid A4 into isoaustinone which is in turn hydroxylated by the P450 monooxygenase ausI to form austinolide (By similarity). The cytochrome P450 monooxygenase ausG then modifies austinolide to austinol (By similarity). Austinol is further acetylated to austin by the O-acetyltransferase ausP, which spontaneously changes to dehydroaustin (PubMed:29076725). The cytochrome P450 monooxygenase then converts dehydroaustin is into 7-dehydrodehydroaustin (PubMed:29076725). The hydroxylation catalyzed by ausR permits the second O-acetyltransferase ausQ to add an additional acetyl group to the molecule, leading to the formation of acetoxydehydroaustin (PubMed:29076725). Due to genetic rearrangements of the clusters and the subsequent loss of some enzymes, the end product of the Penicillium brasilianum austinoid biosynthesis clusters is acetoxydehydroaustin (PubMed:29076725).
  Evidence for the pathway: curator inference (PMID:29076725)
Member: Multifunctional dioxygenase ausE, gene ausE, UniProt A0A0F7TZD6, EC 1.14.11.-
  preaustinoid A1 + 2-oxoglutarate + O2 => preaustinoid A2 + succinate + CO2 + H2O [RHEA:65132]
  preaustinoid A2 + 2-oxoglutarate + O2 => preaustinoid A3 + succinate + CO2 + H2O [RHEA:65156]
  berkeleyone A + 2-oxoglutarate + O2 => preaustinoid A + succinate + CO2 + H2O [RHEA:65144]
  Cofactors: Fe cation
  Function: Multifunctional dioxygenase; part of the gene cluster A that mediates the biosynthesis of the fungal meroterpenoid acetoxydehydroaustin (PubMed:29076725). The first step of the pathway is the synthesis of 3,5-dimethylorsellinic acid by the polyketide synthase ausA (By similarity). 3,5-dimethylorsellinic acid is then prenylated by the polyprenyl transferase ausN (By similarity). Further epoxidation by the FAD-dependent monooxygenase ausM and cyclization by the probable terpene cyclase ausL lead to the formation of protoaustinoid A (By similarity). Protoaustinoid A is then oxidized to spiro-lactone preaustinoid A3 by the combined action of the FAD-binding monooxygenases ausB and ausC, and the dioxygenase ausE (By similarity). Acid-catalyzed keto-rearrangement and ring contraction of the tetraketide portion of preaustinoid A3 by ausJ lead to the formation of preaustinoid A4 (By similarity). The aldo-keto reductase ausK, with the help of ausH, is involved in the next step by transforming preaustinoid A4 into isoaustinone which is in turn hydroxylated by the P450 monooxygenase ausI to form austinolide (By similarity). The cytochrome P450 monooxygenase ausG then modifies austinolide to austinol (By similarity). Austinol is further acetylated to austin by the O-acetyltransferase ausP, which spontaneously changes to dehydroaustin (PubMed:29076725). The cytochrome P450 monooxygenase then converts dehydroaustin is into 7-dehydrodehydroaustin (PubMed:29076725). The hydroxylation catalyzed by ausR permits the second O-acetyltransferase ausQ to add an additional acetyl group to the molecule, leading to the formation of acetoxydehydroaustin (PubMed:29076725). Due to genetic rearrangements of the clusters and the subsequent loss of some enzymes, the end product of the Penicillium brasilianum austinoid biosynthesis clusters is acetoxydehydroaustin (PubMed:29076725).
  Evidence for the pathway: curator inference (PMID:29076725)
Member: Austinoid biosynthesis clusters protein F, gene ausF, UniProt A0A0F7TN06
  Function: Part of the gene cluster B that mediates the biosynthesis of the fungal meroterpenoid acetoxydehydroaustin (PubMed:29076725). The first step of the pathway is the synthesis of 3,5-dimethylorsellinic acid by the polyketide synthase ausA (By similarity). 3,5-dimethylorsellinic acid is then prenylated by the polyprenyl transferase ausN (By similarity). Further epoxidation by the FAD-dependent monooxygenase ausM and cyclization by the probable terpene cyclase ausL lead to the formation of protoaustinoid A (By similarity). Protoaustinoid A is then oxidized to spiro-lactone preaustinoid A3 by the combined action of the FAD-binding monooxygenases ausB and ausC, and the dioxygenase ausE (By similarity). Acid-catalyzed keto-rearrangement and ring contraction of the tetraketide portion of preaustinoid A3 by ausJ lead to the formation of preaustinoid A4 (By similarity). The aldo-keto reductase ausK, with the help of ausH, is involved in the next step by transforming preaustinoid A4 into isoaustinone which is in turn hydroxylated by the P450 monooxygenase ausI to form austinolide (By similarity). The cytochrome P450 monooxygenase ausG then modifies austinolide to austinol (By similarity). Austinol is further acetylated to austin by the O-acetyltransferase ausP, which spontaneously changes to dehydroaustin (PubMed:29076725). The cytochrome P450 monooxygenase then converts dehydroaustin is into 7-dehydrodehydroaustin (PubMed:29076725). The hydroxylation catalyzed by ausR permits the second O-acetyltransferase ausQ to add an additional acetyl group to the molecule, leading to the formation of acetoxydehydroaustin (PubMed:29076725). Due to genetic rearrangements of the clusters and the subsequent loss of some enzymes, the end product of the Penicillium brasilianum austinoid biosynthesis clusters is acetoxydehydroaustin (PubMed:29076725).
  Evidence for the pathway: curator inference (PMID:29076725)
Member: Cytochrome P450 monooxygenase ausG, gene ausG, UniProt A0A0F7TN60, EC 1.-.-.-
  Cofactors: heme
  Location: Membrane; Single-pass membrane protein
  Function: Cytochrome P450 monooxygenase; part of the gene cluster B that mediates the biosynthesis of the fungal meroterpenoid acetoxydehydroaustin (PubMed:29076725). The first step of the pathway is the synthesis of 3,5-dimethylorsellinic acid by the polyketide synthase ausA (By similarity). 3,5-dimethylorsellinic acid is then prenylated by the polyprenyl transferase ausN (By similarity). Further epoxidation by the FAD-dependent monooxygenase ausM and cyclization by the probable terpene cyclase ausL lead to the formation of protoaustinoid A (By similarity). Protoaustinoid A is then oxidized to spiro-lactone preaustinoid A3 by the combined action of the FAD-binding monooxygenases ausB and ausC, and the dioxygenase ausE (By similarity). Acid-catalyzed keto-rearrangement and ring contraction of the tetraketide portion of preaustinoid A3 by ausJ lead to the formation of preaustinoid A4 (By similarity). The aldo-keto reductase ausK, with the help of ausH, is involved in the next step by transforming preaustinoid A4 into isoaustinone which is in turn hydroxylated by the P450 monooxygenase ausI to form austinolide (By similarity). The cytochrome P450 monooxygenase ausG then modifies austinolide to austinol (By similarity). Austinol is further acetylated to austin by the O-acetyltransferase ausP, which spontaneously changes to dehydroaustin (PubMed:29076725). The cytochrome P450 monooxygenase then converts dehydroaustin is into 7-dehydrodehydroaustin (PubMed:29076725). The hydroxylation catalyzed by ausR permits the second O-acetyltransferase ausQ to add an additional acetyl group to the molecule, leading to the formation of acetoxydehydroaustin (PubMed:29076725). Due to genetic rearrangements of the clusters and the subsequent loss of some enzymes, the end product of the Penicillium brasilianum austinoid biosynthesis clusters is acetoxydehydroaustin (PubMed:29076725).
  Evidence for the pathway: curator inference (PMID:29076725)
Member: Austinoid biosynthesis clusters protein H, gene ausH, UniProt A0A0F7TRU0
  Function: Part of the gene cluster B that mediates the biosynthesis of the fungal meroterpenoid acetoxydehydroaustin (PubMed:29076725). The first step of the pathway is the synthesis of 3,5-dimethylorsellinic acid by the polyketide synthase ausA (By similarity). 3,5-dimethylorsellinic acid is then prenylated by the polyprenyl transferase ausN (By similarity). Further epoxidation by the FAD-dependent monooxygenase ausM and cyclization by the probable terpene cyclase ausL lead to the formation of protoaustinoid A (By similarity). Protoaustinoid A is then oxidized to spiro-lactone preaustinoid A3 by the combined action of the FAD-binding monooxygenases ausB and ausC, and the dioxygenase ausE (By similarity). Acid-catalyzed keto-rearrangement and ring contraction of the tetraketide portion of preaustinoid A3 by ausJ lead to the formation of preaustinoid A4 (By similarity). The aldo-keto reductase ausK, with the help of ausH, is involved in the next step by transforming preaustinoid A4 into isoaustinone which is in turn hydroxylated by the P450 monooxygenase ausI to form austinolide (By similarity). The cytochrome P450 monooxygenase ausG then modifies austinolide to austinol (By similarity). Austinol is further acetylated to austin by the O-acetyltransferase ausP, which spontaneously changes to dehydroaustin (PubMed:29076725). The cytochrome P450 monooxygenase then converts dehydroaustin is into 7-dehydrodehydroaustin (PubMed:29076725). The hydroxylation catalyzed by ausR permits the second O-acetyltransferase ausQ to add an additional acetyl group to the molecule, leading to the formation of acetoxydehydroaustin (PubMed:29076725). Due to genetic rearrangements of the clusters and the subsequent loss of some enzymes, the end product of the Penicillium brasilianum austinoid biosynthesis clusters is acetoxydehydroaustin (PubMed:29076725).
  Evidence for the pathway: curator inference (PMID:29076725)
Member: Cytochrome P450 monooxygenase ausI, gene ausI, UniProt A0A0F7TSZ5, EC 1.-.-.-
  Cofactors: heme
  Location: Membrane; Single-pass membrane protein
  Function: Cytochrome P450 monooxygenase; part of the gene cluster B that mediates the biosynthesis of the fungal meroterpenoid acetoxydehydroaustin (PubMed:29076725). The first step of the pathway is the synthesis of 3,5-dimethylorsellinic acid by the polyketide synthase ausA (By similarity). 3,5-dimethylorsellinic acid is then prenylated by the polyprenyl transferase ausN (By similarity). Further epoxidation by the FAD-dependent monooxygenase ausM and cyclization by the probable terpene cyclase ausL lead to the formation of protoaustinoid A (By similarity). Protoaustinoid A is then oxidized to spiro-lactone preaustinoid A3 by the combined action of the FAD-binding monooxygenases ausB and ausC, and the dioxygenase ausE (By similarity). Acid-catalyzed keto-rearrangement and ring contraction of the tetraketide portion of preaustinoid A3 by ausJ lead to the formation of preaustinoid A4 (By similarity). The aldo-keto reductase ausK, with the help of ausH, is involved in the next step by transforming preaustinoid A4 into isoaustinone which is in turn hydroxylated by the P450 monooxygenase ausI to form austinolide (By similarity). The cytochrome P450 monooxygenase ausG then modifies austinolide to austinol (By similarity). Austinol is further acetylated to austin by the O-acetyltransferase ausP, which spontaneously changes to dehydroaustin (PubMed:29076725). The cytochrome P450 monooxygenase then converts dehydroaustin is into 7-dehydrodehydroaustin (PubMed:29076725). The hydroxylation catalyzed by ausR permits the second O-acetyltransferase ausQ to add an additional acetyl group to the molecule, leading to the formation of acetoxydehydroaustin (PubMed:29076725). Due to genetic rearrangements of the clusters and the subsequent loss of some enzymes, the end product of the Penicillium brasilianum austinoid biosynthesis clusters is acetoxydehydroaustin (PubMed:29076725).
  Evidence for the pathway: curator inference (PMID:29076725)
Member: Austinoid biosynthesis clusters protein J, gene ausJ, UniProt A0A0F7TN69
  Function: Part of the gene cluster B that mediates the biosynthesis of the fungal meroterpenoid acetoxydehydroaustin (PubMed:29076725). The first step of the pathway is the synthesis of 3,5-dimethylorsellinic acid by the polyketide synthase ausA (By similarity). 3,5-dimethylorsellinic acid is then prenylated by the polyprenyl transferase ausN (By similarity). Further epoxidation by the FAD-dependent monooxygenase ausM and cyclization by the probable terpene cyclase ausL lead to the formation of protoaustinoid A (By similarity). Protoaustinoid A is then oxidized to spiro-lactone preaustinoid A3 by the combined action of the FAD-binding monooxygenases ausB and ausC, and the dioxygenase ausE (By similarity). Acid-catalyzed keto-rearrangement and ring contraction of the tetraketide portion of preaustinoid A3 by ausJ lead to the formation of preaustinoid A4 (By similarity). The aldo-keto reductase ausK, with the help of ausH, is involved in the next step by transforming preaustinoid A4 into isoaustinone which is in turn hydroxylated by the P450 monooxygenase ausI to form austinolide (By similarity). The cytochrome P450 monooxygenase ausG then modifies austinolide to austinol (By similarity). Austinol is further acetylated to austin by the O-acetyltransferase ausP, which spontaneously changes to dehydroaustin (PubMed:29076725). The cytochrome P450 monooxygenase then converts dehydroaustin is into 7-dehydrodehydroaustin (PubMed:29076725). The hydroxylation catalyzed by ausR permits the second O-acetyltransferase ausQ to add an additional acetyl group to the molecule, leading to the formation of acetoxydehydroaustin (PubMed:29076725). Due to genetic rearrangements of the clusters and the subsequent loss of some enzymes, the end product of the Penicillium brasilianum austinoid biosynthesis clusters is acetoxydehydroaustin (PubMed:29076725).
  Evidence for the pathway: curator inference (PMID:29076725)
Member: Aldo-keto reductase ausK, gene ausK, UniProt A0A0F7TN16, EC 1.1.1.-
  Function: Aldo-keto reductase; part of the gene cluster B that mediates the biosynthesis of the fungal meroterpenoid acetoxydehydroaustin (PubMed:29076725). The first step of the pathway is the synthesis of 3,5-dimethylorsellinic acid by the polyketide synthase ausA (By similarity). 3,5-dimethylorsellinic acid is then prenylated by the polyprenyl transferase ausN (By similarity). Further epoxidation by the FAD-dependent monooxygenase ausM and cyclization by the probable terpene cyclase ausL lead to the formation of protoaustinoid A (By similarity). Protoaustinoid A is then oxidized to spiro-lactone preaustinoid A3 by the combined action of the FAD-binding monooxygenases ausB and ausC, and the dioxygenase ausE (By similarity). Acid-catalyzed keto-rearrangement and ring contraction of the tetraketide portion of preaustinoid A3 by ausJ lead to the formation of preaustinoid A4 (By similarity). The aldo-keto reductase ausK, with the help of ausH, is involved in the next step by transforming preaustinoid A4 into isoaustinone which is in turn hydroxylated by the P450 monooxygenase ausI to form austinolide (By similarity). The cytochrome P450 monooxygenase ausG then modifies austinolide to austinol (By similarity). Austinol is further acetylated to austin by the O-acetyltransferase ausP, which spontaneously changes to dehydroaustin (PubMed:29076725). The cytochrome P450 monooxygenase then converts dehydroaustin is into 7-dehydrodehydroaustin (PubMed:29076725). The hydroxylation catalyzed by ausR permits the second O-acetyltransferase ausQ to add an additional acetyl group to the molecule, leading to the formation of acetoxydehydroaustin (PubMed:29076725). Due to genetic rearrangements of the clusters and the subsequent loss of some enzymes, the end product of the Penicillium brasilianum austinoid biosynthesis clusters is acetoxydehydroaustin (PubMed:29076725).
  Evidence for the pathway: curator inference (PMID:29076725)
Member: Terpene cyclase ausL, gene ausL, UniProt A0A0F7TZE0, EC 4.2.3.-
  Location: Membrane; Multi-pass membrane protein
  Function: Terpene cyclase; part of the gene cluster A that mediates the biosynthesis of the fungal meroterpenoid acetoxydehydroaustin (PubMed:29076725). The first step of the pathway is the synthesis of 3,5-dimethylorsellinic acid by the polyketide synthase ausA (By similarity). 3,5-dimethylorsellinic acid is then prenylated by the polyprenyl transferase ausN (By similarity). Further epoxidation by the FAD-dependent monooxygenase ausM and cyclization by the probable terpene cyclase ausL lead to the formation of protoaustinoid A (By similarity). Protoaustinoid A is then oxidized to spiro-lactone preaustinoid A3 by the combined action of the FAD-binding monooxygenases ausB and ausC, and the dioxygenase ausE (By similarity). Acid-catalyzed keto-rearrangement and ring contraction of the tetraketide portion of preaustinoid A3 by ausJ lead to the formation of preaustinoid A4 (By similarity). The aldo-keto reductase ausK, with the help of ausH, is involved in the next step by transforming preaustinoid A4 into isoaustinone which is in turn hydroxylated by the P450 monooxygenase ausI to form austinolide (By similarity). The cytochrome P450 monooxygenase ausG then modifies austinolide to austinol (By similarity). Austinol is further acetylated to austin by the O-acetyltransferase ausP, which spontaneously changes to dehydroaustin (PubMed:29076725). The cytochrome P450 monooxygenase then converts dehydroaustin is into 7-dehydrodehydroaustin (PubMed:29076725). The hydroxylation catalyzed by ausR permits the second O-acetyltransferase ausQ to add an additional acetyl group to the molecule, leading to the formation of acetoxydehydroaustin (PubMed:29076725). Due to genetic rearrangements of the clusters and the subsequent loss of some enzymes, the end product of the Penicillium brasilianum austinoid biosynthesis clusters is acetoxydehydroaustin (PubMed:29076725).
  Evidence for the pathway: curator inference (PMID:29076725)
Member: FAD-dependent monooxygenase ausM, gene ausM, UniProt A0A0F7TXA0, EC 1.-.-.-
  Cofactors: FAD
  Location: Membrane; Single-pass membrane protein
  Function: FAD-dependent monooxygenase; part of the gene cluster A that mediates the biosynthesis of the fungal meroterpenoid acetoxydehydroaustin (PubMed:29076725). The first step of the pathway is the synthesis of 3,5-dimethylorsellinic acid by the polyketide synthase ausA (By similarity). 3,5-dimethylorsellinic acid is then prenylated by the polyprenyl transferase ausN (By similarity). Further epoxidation by the FAD-dependent monooxygenase ausM and cyclization by the probable terpene cyclase ausL lead to the formation of protoaustinoid A (By similarity). Protoaustinoid A is then oxidized to spiro-lactone preaustinoid A3 by the combined action of the FAD-binding monooxygenases ausB and ausC, and the dioxygenase ausE (By similarity). Acid-catalyzed keto-rearrangement and ring contraction of the tetraketide portion of preaustinoid A3 by ausJ lead to the formation of preaustinoid A4 (By similarity). The aldo-keto reductase ausK, with the help of ausH, is involved in the next step by transforming preaustinoid A4 into isoaustinone which is in turn hydroxylated by the P450 monooxygenase ausI to form austinolide (By similarity). The cytochrome P450 monooxygenase ausG then modifies austinolide to austinol (By similarity). Austinol is further acetylated to austin by the O-acetyltransferase ausP, which spontaneously changes to dehydroaustin (PubMed:29076725). The cytochrome P450 monooxygenase then converts dehydroaustin is into 7-dehydrodehydroaustin (PubMed:29076725). The hydroxylation catalyzed by ausR permits the second O-acetyltransferase ausQ to add an additional acetyl group to the molecule, leading to the formation of acetoxydehydroaustin (PubMed:29076725). Due to genetic rearrangements of the clusters and the subsequent loss of some enzymes, the end product of the Penicillium brasilianum austinoid biosynthesis clusters is acetoxydehydroaustin (PubMed:29076725).
  Evidence for the pathway: curator inference (PMID:29076725)
Member: Polyprenyl transferase ausN, gene ausN, UniProt A0A0F7TXA1, EC 2.5.1.-
  3,5-dimethylorsellinate + (2E,6E)-farnesyl diphosphate => (3R)-3-farnesyl-6-hydroxy-2,3,5-trimethyl-4-oxocyclohexa-1,5-diene-1-carboxylate + diphosphate + H(+) [RHEA:49632]
  Cofactors: Mg(2+)
  Location: Membrane; Multi-pass membrane protein
  Function: Polyprenyl transferase; part of the gene cluster A that mediates the biosynthesis of the fungal meroterpenoid acetoxydehydroaustin (PubMed:29076725). The first step of the pathway is the synthesis of 3,5-dimethylorsellinic acid by the polyketide synthase ausA (By similarity). 3,5-dimethylorsellinic acid is then prenylated by the polyprenyl transferase ausN (By similarity). Further epoxidation by the FAD-dependent monooxygenase ausM and cyclization by the probable terpene cyclase ausL lead to the formation of protoaustinoid A (By similarity). Protoaustinoid A is then oxidized to spiro-lactone preaustinoid A3 by the combined action of the FAD-binding monooxygenases ausB and ausC, and the dioxygenase ausE (By similarity). Acid-catalyzed keto-rearrangement and ring contraction of the tetraketide portion of preaustinoid A3 by ausJ lead to the formation of preaustinoid A4 (By similarity). The aldo-keto reductase ausK, with the help of ausH, is involved in the next step by transforming preaustinoid A4 into isoaustinone which is in turn hydroxylated by the P450 monooxygenase ausI to form austinolide (By similarity). The cytochrome P450 monooxygenase ausG then modifies austinolide to austinol (By similarity). Austinol is further acetylated to austin by the O-acetyltransferase ausP, which spontaneously changes to dehydroaustin (PubMed:29076725). The cytochrome P450 monooxygenase then converts dehydroaustin is into 7-dehydrodehydroaustin (PubMed:29076725). The hydroxylation catalyzed by ausR permits the second O-acetyltransferase ausQ to add an additional acetyl group to the molecule, leading to the formation of acetoxydehydroaustin (PubMed:29076725). Due to genetic rearrangements of the clusters and the subsequent loss of some enzymes, the end product of the Penicillium brasilianum austinoid biosynthesis clusters is acetoxydehydroaustin (PubMed:29076725).
  Evidence for the pathway: curator inference (PMID:29076725)
Member: O-acyltransferase ausP, gene ausP, UniProt A0A0F7TQP2, EC 2.3.1.-
  Function: O-acyltransferase; part of the gene cluster B that mediates the biosynthesis of the fungal meroterpenoid acetoxydehydroaustin (PubMed:29076725). The first step of the pathway is the synthesis of 3,5-dimethylorsellinic acid by the polyketide synthase ausA (By similarity). 3,5-dimethylorsellinic acid is then prenylated by the polyprenyl transferase ausN (By similarity). Further epoxidation by the FAD-dependent monooxygenase ausM and cyclization by the probable terpene cyclase ausL lead to the formation of protoaustinoid A (By similarity). Protoaustinoid A is then oxidized to spiro-lactone preaustinoid A3 by the combined action of the FAD-binding monooxygenases ausB and ausC, and the dioxygenase ausE (By similarity). Acid-catalyzed keto-rearrangement and ring contraction of the tetraketide portion of preaustinoid A3 by ausJ lead to the formation of preaustinoid A4 (By similarity). The aldo-keto reductase ausK, with the help of ausH, is involved in the next step by transforming preaustinoid A4 into isoaustinone which is in turn hydroxylated by the P450 monooxygenase ausI to form austinolide (By similarity). The cytochrome P450 monooxygenase ausG then modifies austinolide to austinol (By similarity). Austinol is further acetylated to austin by the O-acetyltransferase ausP, which spontaneously changes to dehydroaustin (PubMed:29076725). The cytochrome P450 monooxygenase then converts dehydroaustin is into 7-dehydrodehydroaustin (PubMed:29076725). The hydroxylation catalyzed by ausR permits the second O-acetyltransferase ausQ to add an additional acetyl group to the molecule, leading to the formation of acetoxydehydroaustin (PubMed:29076725). Due to genetic rearrangements of the clusters and the subsequent loss of some enzymes, the end product of the Penicillium brasilianum austinoid biosynthesis clusters is acetoxydehydroaustin (PubMed:29076725).
  Evidence for the pathway: curator inference (PMID:29076725)
Member: O-acyltransferase ausQ, gene ausQ, UniProt A0A0F7TSZ1, EC 2.3.1.-
  Function: O-acyltransferase; part of the gene cluster B that mediates the biosynthesis of the fungal meroterpenoid acetoxydehydroaustin (PubMed:29076725). The first step of the pathway is the synthesis of 3,5-dimethylorsellinic acid by the polyketide synthase ausA (By similarity). 3,5-dimethylorsellinic acid is then prenylated by the polyprenyl transferase ausN (By similarity). Further epoxidation by the FAD-dependent monooxygenase ausM and cyclization by the probable terpene cyclase ausL lead to the formation of protoaustinoid A (By similarity). Protoaustinoid A is then oxidized to spiro-lactone preaustinoid A3 by the combined action of the FAD-binding monooxygenases ausB and ausC, and the dioxygenase ausE (By similarity). Acid-catalyzed keto-rearrangement and ring contraction of the tetraketide portion of preaustinoid A3 by ausJ lead to the formation of preaustinoid A4 (By similarity). The aldo-keto reductase ausK, with the help of ausH, is involved in the next step by transforming preaustinoid A4 into isoaustinone which is in turn hydroxylated by the P450 monooxygenase ausI to form austinolide (By similarity). The cytochrome P450 monooxygenase ausG then modifies austinolide to austinol (By similarity). Austinol is further acetylated to austin by the O-acetyltransferase ausP, which spontaneously changes to dehydroaustin (PubMed:29076725). The cytochrome P450 monooxygenase then converts dehydroaustin is into 7-dehydrodehydroaustin (PubMed:29076725). The hydroxylation catalyzed by ausR permits the second O-acetyltransferase ausQ to add an additional acetyl group to the molecule, leading to the formation of acetoxydehydroaustin (PubMed:29076725). Due to genetic rearrangements of the clusters and the subsequent loss of some enzymes, the end product of the Penicillium brasilianum austinoid biosynthesis clusters is acetoxydehydroaustin (PubMed:29076725).
  Evidence for the pathway: curator inference (PMID:29076725)
Member: Cytochrome P450 monooxygenase ausR, gene ausR, UniProt A0A0F7TN11, EC 1.-.-.-
  Cofactors: heme
  Location: Membrane; Single-pass membrane protein
  Function: Cytochrome P450 monooxygenase; part of the gene cluster B that mediates the biosynthesis of the fungal meroterpenoid acetoxydehydroaustin (PubMed:29076725). The first step of the pathway is the synthesis of 3,5-dimethylorsellinic acid by the polyketide synthase ausA (By similarity). 3,5-dimethylorsellinic acid is then prenylated by the polyprenyl transferase ausN (By similarity). Further epoxidation by the FAD-dependent monooxygenase ausM and cyclization by the probable terpene cyclase ausL lead to the formation of protoaustinoid A (By similarity). Protoaustinoid A is then oxidized to spiro-lactone preaustinoid A3 by the combined action of the FAD-binding monooxygenases ausB and ausC, and the dioxygenase ausE (By similarity). Acid-catalyzed keto-rearrangement and ring contraction of the tetraketide portion of preaustinoid A3 by ausJ lead to the formation of preaustinoid A4 (By similarity). The aldo-keto reductase ausK, with the help of ausH, is involved in the next step by transforming preaustinoid A4 into isoaustinone which is in turn hydroxylated by the P450 monooxygenase ausI to form austinolide (By similarity). The cytochrome P450 monooxygenase ausG then modifies austinolide to austinol (By similarity). Austinol is further acetylated to austin by the O-acetyltransferase ausP, which spontaneously changes to dehydroaustin (PubMed:29076725). The cytochrome P450 monooxygenase then converts dehydroaustin is into 7-dehydrodehydroaustin (PubMed:29076725). The hydroxylation catalyzed by ausR permits the second O-acetyltransferase ausQ to add an additional acetyl group to the molecule, leading to the formation of acetoxydehydroaustin (PubMed:29076725). Due to genetic rearrangements of the clusters and the subsequent loss of some enzymes, the end product of the Penicillium brasilianum austinoid biosynthesis clusters is acetoxydehydroaustin (PubMed:29076725).
  Evidence for the pathway: curator inference (PMID:29076725)
